MNXR203868: reaction in the MetaNetX namespace

Reaction: 13,15-O-didesmethyl tacrolimus (MNXM1560248) [side 1] = 13,15-O-didesmethyl tacrolimus (MNXM1560248) [side 2]
Mass and charge balanced. Transport between compartments.
Compounds:
- 13,15-O-didesmethyl tacrolimus (MNXM1560248; vmhM:1513tacr), C42H65NO12, charge 0, SMILES C=CCC1C=C(C)CC(C)CC(O)C(O)C2CC(C)C(O)(O2)C(=O)C(=O)N2CCCCC2C(=O)OC(C(C)=CC2CCC(O)C(OC)C2)C(C)C(O)CC1=O

The same reaction in each source database:
- VMH 1513TACRitr: 13,15-O-didesmethyl tacrolimus [endoplasmic reticulum] => 13,15-O-didesmethyl tacrolimus [cytosol]
- VMH 1513TACRtep: 13,15-O-didesmethyl tacrolimus [cytosol] => 13,15-O-didesmethyl tacrolimus [extracellular]
